RHEA:72643: 1-hydroxy-6-methoxyphenazine N(5),N(10)-dioxide + S-adenosyl-L-methionine = 1,6-dimethoxyphenazine N(5),N(10)-dioxide + S-adenosyl-L-homocysteine

Left side:
- 1-hydroxy-6-methoxyphenazine N(5),N(10)-dioxide [1-hydroxy-6-methoxyphenazine N5,N10-dioxide(1−)]: CHEBI:192373; formula C13H9N2O4, charge -1; SMILES COc1cccc2c1[n+]([O-])c1cccc([O-])c1[n+]2[O-]
- S-adenosyl-L-methionine [S-adenosyl-L-methionine zwitterion]: CHEBI:59789; formula C15H23N6O5S, charge 1; SMILES C[S+](CC[C@H]([NH3+])C(=O)[O-])C[C@H]1O[C@@H](n2cnc3c(N)ncnc32)[C@H](O)[C@@H]1O
Right side:
- 1,6-dimethoxyphenazine N(5),N(10)-dioxide [1,6-dimethoxyphenazine N5,N10-dioxide]: CHEBI:192374; formula C14H12N2O4, charge 0; SMILES COc1cccc2c1[n+]([O-])c1cccc(OC)c1[n+]2[O-]
- S-adenosyl-L-homocysteine [S-adenosyl-L-homocysteine zwitterion]: CHEBI:57856; formula C14H20N6O5S, charge 0; SMILES Nc1ncnc2c1ncn2[C@@H]1O[C@H](CSCC[C@H]([NH3+])C(=O)[O-])[C@@H](O)[C@H]1O
Reaction SMILES (left to right): COC1=C2C(=CC=C1)[N+]([O-])=C1C([O-])=CC=CC1=[N+]2[O-].C[S+](CC[C@H]([NH3+])C(=O)[O-])C[C@H]1O[C@@H](N2C=NC3=C2N=CN=C3N)[C@H](O)[C@@H]1O>>COC1=CC=CC2=[N+]([O-])C3=C(OC)C=CC=C3[N+]([O-])=C12.NC1=NC=NC2=C1N=CN2[C@@H]1O[C@H](CSCC[C@H]([NH3+])C(=O)[O-])[C@@H](O)[C@H]1O
Status: approved, chemically balanced.

Enzymes curated in Swiss-Prot (1 proteins, 1 organisms):
- Lysobacter antibioticus: phzM, Phenazine O-methyltransferase PhzM (A0A172J1V3; physiological direction left-to-right; experimental; PMID:29510028)

Literature: PMID:29510028
